Pathway: protoheme biosynthesis
Organism: Streptomyces griseus subsp. griseus (strain JCM 4626 / CBS 651.72 / NBRC 13350 / KCC S-0626 / ISP 5235)

Class: Porphyrin-containing compound metabolism

Member: Coproporphyrin III ferrochelatase, gene cpfC (SGR_1673), UniProt B1VXN6, EC 4.99.1.9
  coproporphyrin III + Fe(2+) => Fe-coproporphyrin III + 2 H(+) [RHEA:49572]
  Location: Cytoplasm
  Evidence for the pathway: by sequence model
